Inflorescence meristem development

Organism: Oryza sativa
Source: Plant Reactome R-OSA-9608726

Parent pathway: Reproductive meristem phase change